Compound: Sapienoyl-CoA
KEGG compound C21943
Also called: (6Z)-Hexadecenoyl-CoA

Properties:
- Formula: C37H64N7O17P3S
- Exact mass: 1003.3292
- Mol weight: 1003.93

Reactions:
- Palmitoyl-CoA + 2 Ferrocytochrome b5 + Oxygen + 2 H+ <=> Sapienoyl-CoA + 2 Ferricytochrome b5 + 2 H2O (R12172, EC 1.14.19.3)

Pathways:
- Biosynthesis of unsaturated fatty acids (map01040)

Classification:
- Lipids > FA  Fatty acyls > FA07 Fatty esters > FA0705 Fatty acyl CoAs

Cross-references:
- PubChem: 376218976
